A KEGG ortholog group

[Pathways]
- MAPK signaling pathway - plant (map04016)

The ortholog described above: transcription factor VIP1
KEGG ortholog K20557
Symbol: VIP1

[Genes in model organisms]
- Arabidopsis thaliana (thale cress): VIP1
- Oryza sativa japonica (Japanese rice): 4349849, 4351576
